Pathway figure: Metabolic pathway and pyruvate cellular transport
Paper: Hyperpolarized [1-13C]pyruvate NMR spectroscopy reveals transition of tumor energy metabolism in microscale multicellular spheroids. Yoichi Takakusagi, et al. Sci Rep. 2025;15(NA). PMC12130504, F1
Possible Homo sapiens genes, matched automatically to the figure's text: CMA1, SLC16A1, MCAT, MCTS1, SLC2A1, LDHA, LDHB, LDHC, SLC16A4, SLC16A3, GPT, DLEU2

Caption: Metabolic pathway and pyruvate cellular transport. (A), Schematic representation of the glucose metabolic pathway and cellular transport of [1-13C]pyruvate. Key components include GLUT (glucose transporter), MCT (monocarboxylate transporter), LDH (lactate dehydrogenase), ALT (alanine transaminase), and the TCA (tricarboxylic acid) cycle. (B), The chemical structure of [1-13C]pyruvate and its associated metabolites, along with the corresponding 13C chemical shifts (ppm)
